GDP-alpha-D-mannose biosynthesis in Salmonella typhimurium (strain LT2 / SGSC1412 / ATCC 700720)

Class: Nucleotide-sugar biosynthesis

Sub-pathway: alpha-D-mannose 1-phosphate from D-fructose 6-phosphate
Step 2 of 2: Phosphomannomutase, gene manB (STM2104), UniProt P26341, EC 5.4.2.8
  alpha-D-mannose 1-phosphate = D-mannose 6-phosphate [RHEA:11140]
  Cofactors: Mg(2+)
  Function: Involved in the biosynthesis of the capsular polysaccharide colanic acid.
Step 2 of 2: Phosphomannomutase, gene rfbK (STM2083), UniProt P26405, EC 5.4.2.8
  alpha-D-mannose 1-phosphate = D-mannose 6-phosphate [RHEA:11140]
  Cofactors: Mg(2+)
  Location: Cell membrane; Multi-pass membrane protein
  Function: Involved in GDP-mannose biosynthesis which serves as the activated sugar nucleotide precursor for mannose residues in cell surface polysaccharides. This enzyme participates in synthesis of the LPS group B O antigen.

Sub-pathway: GDP-alpha-D-mannose from alpha-D-mannose 1-phosphate (GTP route)
Step 1 of 1: Mannose-1-phosphate guanylyltransferase ManC, gene manC (STM2105), UniProt P26340, EC 2.7.7.13
  alpha-D-mannose 1-phosphate + GTP + H(+) = GDP-alpha-D-mannose + diphosphate [RHEA:15229]
Step 1 of 1: Mannose-1-phosphate guanylyltransferase RfbM, gene rfbM (STM2084), UniProt P26404, EC 2.7.7.13
  alpha-D-mannose 1-phosphate + GTP + H(+) = GDP-alpha-D-mannose + diphosphate [RHEA:15229] PMID:8922954
